RHEA:51368: octadecanoyl-CoA + glycine = N-octadecanoylglycine + CoA + H(+)

Participants:
- octadecanoyl-CoA [stearoyl-CoA(4−)]: CHEBI:57394; formula C39H66N7O17P3S, charge -4; SMILES CCCCCCCCCCCCCCCCCC(=O)SCCNC(=O)CCNC(=O)[C@H](O)C(C)(C)COP(=O)([O-])OP(=O)([O-])OC[C@H]1O[C@@H](n2cnc3c(N)ncnc32)[C@H](O)[C@@H]1OP(=O)([O-])[O-]
- glycine [glycine zwitterion]: CHEBI:57305; formula C2H5NO2, charge 0; SMILES [NH3+]CC(=O)[O-]
- N-octadecanoylglycine [N-octadecanoylglycinate]: CHEBI:134041; formula C20H38NO3, charge -1; SMILES CCCCCCCCCCCCCCCCCC(=O)NCC(=O)[O-]
- CoA [coenzyme A(4−)]: CHEBI:57287; formula C21H32N7O16P3S, charge -4; SMILES CC(C)(COP(=O)([O-])OP(=O)([O-])OC[C@H]1O[C@@H](n2cnc3c(N)ncnc32)[C@H](O)[C@@H]1OP(=O)([O-])[O-])[C@@H](O)C(=O)NCCC(=O)NCCS
- H(+) [hydron]: CHEBI:15378; formula H, charge 1; SMILES [H+]
Reaction SMILES (left to right): CCCCCCCCCCCCCCCCCC(=O)SCCNC(=O)CCNC(=O)[C@H](O)C(C)(C)COP(=O)([O-])OP(=O)([O-])OC[C@H]1O[C@@H](N2C=NC3=C2N=CN=C3N)[C@H](O)[C@@H]1OP(=O)([O-])[O-].[NH3+]CC(=O)[O-]>>CCCCCCCCCCCCCCCCCC(=O)NCC(=O)[O-].CC(C)(COP(=O)([O-])OP(=O)([O-])OC[C@H]1O[C@@H](N2C=NC3=C2N=CN=C3N)[C@H](O)[C@@H]1OP(=O)([O-])[O-])[C@@H](O)C(=O)NCCC(=O)NCCS.[H+]
Status: approved, chemically balanced.
Gene Ontology function: GO:0047961 glycine N-acyltransferase activity
Specific form of: a fatty acyl-CoA + glycine = an N-(fatty acyl)-glycine + CoA + H(+) (RHEA:64244)

Enzymes curated in Swiss-Prot (1 proteins, 1 organisms):
- Homo sapiens (Human): GLYATL2, Glycine N-acyltransferase-like protein 2 (Q8WU03; physiological direction left-to-right; experimental; PMID:20305126)

Literature: PMID:20305126
